L-isoleucine biosynthesis in Thermus thermophilus (strain ATCC BAA-163 / DSM 7039 / HB27)

Class: Amino-acid biosynthesis

Sub-pathway: L-isoleucine from 2-oxobutanoate
Step 2 of 4: Ketol-acid reductoisomerase (NADP(+)), gene ilvC (TT_C0850), UniProt Q72JC8, EC 1.1.1.86
  (2R)-2,3-dihydroxy-3-methylbutanoate + NADP(+) = (2S)-2-acetolactate + NADPH + H(+) [RHEA:22068]
  (2R,3R)-2,3-dihydroxy-3-methylpentanoate + NADP(+) = (S)-2-ethyl-2-hydroxy-3-oxobutanoate + NADPH + H(+) [RHEA:13493]
  Cofactors: Mg(2+)
  Function: Involved in the biosynthesis of branched-chain amino acids (BCAA). Catalyzes an alkyl-migration followed by a ketol-acid reduction of (S)-2-acetolactate (S2AL) to yield (R)-2,3-dihydroxy-isovalerate. In the isomerase reaction, S2AL is rearranged via a Mg-dependent methyl migration to produce 3-hydroxy-3-methyl-2-ketobutyrate (HMKB). In the reductase reaction, this 2-ketoacid undergoes a metal-dependent reduction by NADPH to yield (R)-2,3-dihydroxy-isovalerate.
  Evidence for the pathway: by sequence model
Step 3 of 4: Dihydroxy-acid dehydratase, gene ilvD (TT_C0871), UniProt Q72JA8, EC 4.2.1.9
  (2R)-2,3-dihydroxy-3-methylbutanoate => 3-methyl-2-oxobutanoate + H2O [RHEA:24809]
  (2R,3R)-2,3-dihydroxy-3-methylpentanoate => (S)-3-methyl-2-oxopentanoate + H2O [RHEA:27694]
  Cofactors: [2Fe-2S] cluster, Mg(2+)
  Evidence for the pathway: by sequence model
